SynGO synapse annotation of Casr
Organism: Mus musculus
Type: Gene Ontology causal activity model
Rationale: Figure 1: "These data show that the monosynaptic EPSC amplitude was increased in neurons expressing the reduced Ca affinity mutant CaSR. Furthermore the data indicate that CaSR was not fully activated at basal [Ca] and [Mg] in CaSR-/- neurons." Figure 2: "Thus the majority of the CaSR genotype-dependent difference in EPSC amplitude may be attributed to an increase in release probability in CaSR-/- cultures." Figure 3, 4: CaSR activation attenuates synaptic transmission. Figure 5: CaSR activation enhances paired-pulse depression. Figure 7: authors propose a model where extracellular calcium sensing receptor (CaSR), a G-protein-coupled receptor, blocks the activation of voltage-dependent nonselective cation channels (NSCC). "In summary, reduced CaSR function enhanced synaptic transmission and CaSR stimulation had the opposite effect. Thus CaSR provides a mechanism that may compensate for the fall in release probability that accompanies decreases in extracellular calcium.". Experimental description: M&M: "Neocortical cell cultures were prepared (Mermelstein et al., 2000) from postnatal day 1 (P1) to P2 wild-type or CaSR-/- mice"

Annotated activities:
1. activity of Casr [cell-based assay, knockout, patch-clamp recording, pharmacological assay: PMID 19005071]
   part of: regulation of presynaptic membrane potential (occurs in glutamatergic synapse (part of neocortex)) [PMID 19005071]

2. activity of Casr [cell-based assay, knockout, patch-clamp recording, pharmacological assay: PMID 19005071]
   part of: regulation of presynaptic membrane potential (occurs in glutamatergic synapse (part of cerebral cortex)) [PMID 19005071]

Gene products: Casr